2-hydroxy-4-(4-(5-(2-methyl-3-phenylprop-2-enylidene)-4-oxo-2-sulfanylidene-1,3-thiazolidin-3-yl)butanoylamino)benzoic acid
Homo sapiens, Comparative Toxicogenomics Database, MeSH C577640

Interactions in context:
- 2-hydroxy-4-(4-(5-(2-methyl-3-phenylprop-2-enylidene)-4-oxo-2-sulfanylidene-1,3-thiazolidin-3-yl)butanoylamino)benzoic acid inhibits the reaction [Cromolyn Sodium affects the localization of GPR35 protein] (PMID 22967846)
- 2-hydroxy-4-(4-(5-(2-methyl-3-phenylprop-2-enylidene)-4-oxo-2-sulfanylidene-1,3-thiazolidin-3-yl)butanoylamino)benzoic acid inhibits the reaction [Cromolyn Sodium binds to and results in increased activity of GPR35 protein] (PMID 22967846)
- 2-hydroxy-4-(4-(5-(2-methyl-3-phenylprop-2-enylidene)-4-oxo-2-sulfanylidene-1,3-thiazolidin-3-yl)butanoylamino)benzoic acid inhibits the reaction [pamoic acid affects the localization of GPR35 protein] (PMID 22967846)
- 2-hydroxy-4-(4-(5-(2-methyl-3-phenylprop-2-enylidene)-4-oxo-2-sulfanylidene-1,3-thiazolidin-3-yl)butanoylamino)benzoic acid inhibits the reaction [pamoic acid binds to and results in increased activity of GPR35 protein] (PMID 22967846)
- 2-hydroxy-4-(4-(5-(2-methyl-3-phenylprop-2-enylidene)-4-oxo-2-sulfanylidene-1,3-thiazolidin-3-yl)butanoylamino)benzoic acid inhibits the reaction [zaprinast affects the localization of GPR35 protein] (PMID 22967846)
- 2-hydroxy-4-(4-(5-(2-methyl-3-phenylprop-2-enylidene)-4-oxo-2-sulfanylidene-1,3-thiazolidin-3-yl)butanoylamino)benzoic acid inhibits the reaction [zaprinast binds to and results in increased activity of GPR35 protein] (PMID 22967846)
